Target: ARHGAP31
Organism: Homo sapiens
Identifier: Q2M1Z3
Protein name: Rho GTPase-activating protein 31

Regulation collected from pathway and interaction resources:
GSK3A (Glycogen synthase kinase-3 alpha) activates ARHGAP31 [SIGNOR, iPTMnet; PMID 17158447]
GSK3B (Glycogen synthase kinase-3 beta) activates ARHGAP31 [SIGNOR; PMID 17158447]
RPS6KA1 (Ribosomal protein S6 kinase alpha-1) acts on ARHGAP31 [PhosphoSite; PMID 29545927]
Signalling regulators without a cited paper, each acts on ARHGAP31: MAPK3 [iPTMnet]; TGFBR1 [PhosphoPoint]
AR (Androgen receptor) regulates transcription of ARHGAP31 [HTRIdb; PMID 20610535]
Phosphorylation at Thr789 by GSK3B [SIGNOR; PMID 17158447]; GSK3A [SIGNOR; PMID 17158447]
Phosphorylation at Ser1106 by RPS6KA1 [PhosphoSite]
Phosphorylation at Ser1178 by RPS6KA1 [PhosphoSite]

Intercellular roles and location: intracellular